Pathway figure: miR-874: An Important Regulator in Human Diseases
Paper: miR-874: An Important Regulator in Human Diseases. Qiudan Zhang, et al. Front Cell Dev Biol. 2022;10:784968. PMC9019486, F3
Possible Homo sapiens genes, matched automatically to the figure's text: CDK8, CXCL12, HMGB2, APC, CTNNB1, TFAP2B, AQP3, AQP1, H19, STAT3, MIR210HG, LATS1, LATS2, YAP1, MST1, SUFU, GLI1, SMO, PTCH1

Caption: miR-874 regulate many biological processes within the cell. The target genes of miR-874 are involved in at least five classical signaling pathways, including the Wnt/β-catenin signaling pathway, P13/AKT signaling pathway, Hippo signaling pathway, JAK/STAT signaling pathway, and Hedgehog signaling pathway. EMT, epithelial-mesenchymal transition.
